5-methyl-hexanoyl-ACP (cpd11524) in ModelSEED biochemistry

formula C18H33N2O8PRS, charge -1, mass 469.0

Synonyms: 5-methylhexanoyl-[ACP]

Formed in:
- NADPH + H+ + 5-methyl-trans-hex-2-enoyl-ACP <=> NADP + 5-methyl-hexanoyl-ACP (rxn05387, EC 1.3.1.0)
- NADH + H+ + 5-methyl-trans-hex-2-enoyl-ACP <=> NAD + 5-methyl-hexanoyl-ACP (rxn05439, EC 1.3.1.0)
- NADH + H+ + (2E)-5-methylhexenoyl-[ACP] <=> NAD + 5-methyl-hexanoyl-ACP (rxn53830)
Consumed in:
- Malonyl-acyl-carrierprotein- + 5-methyl-hexanoyl-ACP <=> CO2 + ACP + 7-methyl-3-oxo-octanoyl-ACP (rxn05388, EC 2.3.1.0)